mir30e-2 (ZFIN:ZDB-MIRNAG-090929-100)
GO-CAM causal activity model. Organism: Danio rerio.

Annotated activities:
- mir30e-2 has no recorded molecular function [no data found: GO_REF:0000015]
- mir30e-2 acts causally upstream of or within miRNA-mediated post-transcriptional gene silencing [direct assay: PMID 23817492]
Other statements:
- mir30e-2 has no recorded location [no data found: GO_REF:0000015]